Possible Homo sapiens genes, matched automatically to the figure's text: IFITM1

Caption: The metabolic steps involved in the degradation of carbaryl are depicted in panel (A). The arrangement of genes on the Supercontig-A involved in the carbaryl metabolism is represented in panel (B). The arrow indicates the direction of gene transcription, numbers indicate the gene length in bp and the number in parenthesis indicate the intergenic distances in bp. mge indicates the genes encoding various mobile genetic elements. The details of genes are given in Table 1. The ‘upper’ pathway gens are marked with pink, ‘middle’ pathway with mango yellow and ‘lower’ pathway with green color. The probable functional regulators are marked in blue color. Regulator genes probably not related to the carbaryl metabolism are marked in grey color. ‘RTase’ and ‘endase’ indicates reverse transcriptase and endonuclease, respectively. Supercontig-A consist of contigs from the draft genome sequence of strain C5pp in the order 83-68-92-62-76-61-76-47. The G1 DNA is mapped on Supercontig-A from 17,600 bp to 60,826 bp and is marked by filled arrow head.
Paper: Insights into functional and evolutionary analysis of carbaryl metabolic pathway from Pseudomonas sp. strain C5pp. Vikas D. Trivedi, et al. Sci Rep. 2016;6:38430. PMC5141477, F2
Pathway figure: Insights into functional and evolutionary analysis of carbaryl metabolic pathway from Pseudomonas sp. strain C5pp
